Mechanism of action and intervention targets of the “gut microbiota-immune-metabolic-muscle” axis in cancer cachexia
Systematic Exploration of Molecular Mechanisms and Natural Herbal Therapeutic Strategies for Cancer Cachexia. Pengyu Han, et al. Cancers (Basel). 2026 Jan;18(1). PMC12784859, F2

The mechanism of action and intervention targets of the “gut microbiota-immune-metabolic-muscle” axis in cancer cachexia. Specifically, factors like cancer induce intestinal mucosal injury, elevated intestinal permeability, and gut dysbiosis (characterized by a decrease in beneficial bacteria and overproliferation of harmful bacteria such as Enterococcus). Harmful bacteria or translocated lipopolysaccharide (LPS) activate Toll-like receptors (TLRs) and NF-κB pathway, which induces the release of inflammatory cytokines and activates muscle protein degradation pathways (UPS and ALP). This upregulates Atrogin-1 and MuRF-1 to trigger muscle atrophy. Meanwhile, intestinal dysfunction exacerbates malnutrition and metabolic abnormalities, thereby promoting the progression of cachexia. In contrast, beneficial bacteria including Bifidobacterium and Akkermansia muciniphila, as well as herbal components such as astragalus polysaccharide and berberine, can interrupt the vicious cycle of cachexia by modulating the gut microbiota, repairing the mucosal barrier, and inhibiting inflammatory and muscle degradation pathways

Possible Homo sapiens genes, matched automatically to the figure's text: IRF6, TLR4, NFKB1, TRIM63, ALPP, ATHS, SLPI, CCL27, ATRNL1, PDLIM3, NAT10, ASRGL1, HMBS, IL6, MAPK1, MAPK3, MAPK11, MAPK12, MAPK13, MAPK14, MAPK8, MAPK9, MAPK10, LINC00689, TNF
